Reaction: Phosphatidylethanolamine(14:0/18:3(9Z,12Z,15Z)) (MNXM1093840) + CoA (MNXM727276) = (9Z,12Z,15Z)-octadecatrienoyl-CoA (MNXM1104785) + 1-tetradecanoyl-sn-glycero-3-phosphoethanolamine (MNXM1369092)
Not balanced or not checked.
Compounds:
- Phosphatidylethanolamine(14:0/18:3(9Z,12Z,15Z)) (MNXM1093840; biggM:pe140183n3)
- CoA (MNXM727276; chebi:57287), C21H32N7O16P3S, charge -4, SMILES CC(C)(COP(=O)([O-])OP(=O)([O-])OC[C@H]1O[C@@H](N2C=NC3=C2N=CN=C3N)[C@H](O)[C@@H]1OP(=O)([O-])[O-])[C@@H](O)C(=O)NCCC(=O)NCCS
- (9Z,12Z,15Z)-octadecatrienoyl-CoA (MNXM1104785; chebi:74034), C39H60N7O17P3S, charge -4, SMILES CC/C=C\C/C=C\C/C=C\CCCCCCCC(=O)SCCNC(=O)CCNC(=O)[C@H](O)C(C)(C)COP(=O)([O-])OP(=O)([O-])OC[C@H]1O[C@@H](N2C=NC3=C2N=CN=C3N)[C@H](O)[C@@H]1OP(=O)([O-])[O-]
- 1-tetradecanoyl-sn-glycero-3-phosphoethanolamine (MNXM1369092; chebi:84299), C19H40NO7P, charge 0, SMILES CCCCCCCCCCCCCC(=O)OC[C@@H](O)COP(=O)([O-])OCC[NH3+]

The same reaction in each source database:
- BiGG: Coenzyme A + Phosphatidylethanolamine(14:0/18:3(9Z,12Z,15Z)) = Alpha-Linolenoyl-CoA + 1-Acyl-sn-glycero-3-phosphoethanolamine (n-C14:0)

Names: 2-lysophosphatidylethanolamine O-acyl transferase (14:0/18:3(9Z,12Z,15Z))

Source identifiers: BiGG LPEAT_MYRS_ALNA_sn2_c
MetaNetX MNXR159393
